Organism: Homo sapiens
Source: CollecTRI
Content: signed transcription factor to target gene interactions collected from curated and text-mined resources

Activated targets (4):
- BMP4 (bone morphogenetic protein 4): ExTRI, GEREDB; PMID 12771139
- EPHA7 (EPH receptor A7): ExTRI, SIGNOR; PMID 16314414, 17304517, 21829694
- FOXF1 (forkhead box F1): ExTRI, NTNU curated; PMID 18483557
- TEK (TEK receptor tyrosine kinase): ExTRI, NTNU curated; PMID 18483557

Repressed targets (5):
- SOSTDC1 (sclerostin domain containing 1): ExTRI, GEREDB; PMID 17200107
- SALL3 (spalt like transcription factor 3): GEREDB; PMID 19168674
- HOXA11 (homeobox A11): GEREDB; PMID 15876191
- EPHA4 (EPH receptor A4): GEREDB; PMID 19168674
- SALL1 (spalt like transcription factor 1): GEREDB; PMID 19168674

Targets with no sign in the literature, counted as activated by default (7):
- ALDH1A2 (aldehyde dehydrogenase 1 family member A2): ExTRI; PMID 23553814
- BMP7 (bone morphogenetic protein 7): GEREDB; PMID 12783783, 15342482
- FGF8 (fibroblast growth factor 8): GEREDB; PMID 12783783
- EPHA3 (EPH receptor A3): GEREDB; PMID 17304517, 19168674
- CDKN2A (cyclin dependent kinase inhibitor 2A): HTRI; PMID 19340300
- EPHA6 (EPH receptor A6): ExTRI; PMID 17304517
- CISH (cytokine inducible SH2 containing protein): ExTRI; PMID 17304517

Transcription factor: HOXA13 (homeobox A13)
